Pathway: L-threonine biosynthesis
Organism: Leptospira interrogans serogroup Icterohaemorrhagiae serovar copenhageni (strain Fiocruz L1-130)

Class: Amino-acid biosynthesis

Sub-pathway: L-threonine from L-aspartate
Step 2 of 5: Aspartate-semialdehyde dehydrogenase, gene asd (LIC_20266), UniProt Q75FC8, EC 1.2.1.11
  L-aspartate 4-semialdehyde + phosphate + NADP(+) = 4-phospho-L-aspartate + NADPH + H(+) [RHEA:24284]
  Evidence for the pathway: by sequence model
